(2E)-4,8-dimethyl-4-hydroxynona-2,7-dienyl-quinolinone B (cpd46710) in ModelSEED biochemistry

formula C27H33NO6, charge 0, mass 467.561; SMILES COc1ccc([C@@]2(O)c3c(ccc(/C=C/C(C)(O)CCC=C(C)C)c3O)NC(=O)[C@@H]2OC)cc1; InChIKey MVLMGUZQNIKFDI-VQVNFTCJSA-N

Synonyms: (3R,4R)-4,5-dihydroxy-6-[(1E)-3-hydroxy-3,7-dimethylocta-1,6-dien-1-yl]-3-methoxy-4-(4-methoxyphenyl)-1,3-dihydroquinolin-2-one

MetaCyc CPD-25944

Formed in:
- H2O + DMAPP + yaequinolone E => PPi + (2E)-4,8-dimethyl-4-hydroxynona-2,7-dienyl-quinolinone B (rxn58845)
- H2O + (4E)-2-methyl-6-methylidenenona-2,4-dienyl-quinolinone B <=> (2E)-4,8-dimethyl-4-hydroxynona-2,7-dienyl-quinolinone B (rxn59823)
Consumed in:
- NADPH + O2 + H+ + (2E)-4,8-dimethyl-4-hydroxynona-2,7-dienyl-quinolinone B => H2O + NADP + (4E)-1-(3,3-dimethyloxiran-2-yl)-3-hydroxy-3-methylhex-4-en-6-yl-quinolinone B (rxn60439)